A KEGG ortholog group

[Diseases]
- Combined oxidative phosphorylation deficiency (H00891)

[Functional classification]
- KEGG Orthology (KO) > Brite Hierarchies > Protein families: genetic information processing > Mitochondrial biogenesis
- Mitochondrial biogenesis > Mitochondrial DNA transcription, translation, and replication factors > Mitochondrial transcription and translation factors > Other mitochondrial DNA transcription and translation factors

The ortholog described above: required for meiotic nuclear division protein 1
KEGG ortholog K23499
Symbol: RMND1

[Genes in model organisms]
- Homo sapiens (human): RMND1
- Mus musculus (house mouse): Rmnd1
- Drosophila melanogaster (fruit fly): CG11679
- Caenorhabditis elegans (nematode): ZK1010.2
- Saccharomyces cerevisiae (budding yeast): MRX10
- Rattus norvegicus (rat): Rmnd1
- Danio rerio (zebrafish): rmnd1

[References]
- Garcia-Diaz B et al. Infantile encephaloneuromyopathy and defective mitochondrial translation are due to a homozygous RMND1 mutation. Am J Hum Genet 91:729-36 (2012) doi:10.1016/j.ajhg.2012.08.019
